Pathway figure: CBP-JMF: An Improved Joint Matrix Tri-Factorization Method for Characterizing Complex Biological Processes of Diseases
Paper: CBP-JMF: An Improved Joint Matrix Tri-Factorization Method for Characterizing Complex Biological Processes of Diseases. Bingbo Wang, et al. Front Genet. 2021;12:665416. PMC8103031, F2
Text mining of the figure suggests these Homo sapiens genes: FOXA1, ERBB3, VAV3, ERBB2, FGFR3, RAC3, VAV2, JUN, CA12, MYB, TFF1, BCL9, NME3, CCND1, FOS, RHOD, RUVBL1, MCM2, POLR2H, PCNA, FOXM1, UBC, MAG, CD68, CENPA

Caption: Complex biological processes of luminal B and basal-like subtype. We mapped the genes and miRNAs obtained from luminal B's module and basal-like's module to an integrated gene regulation network. The network was obtained through integrating three databases including Reactom, Kyoto Encyclopedia of Genes and Genomes, and Nci-PID Pathway Interaction Database. The interactions between genes and miRNAs were obtained from miRTarBase. The size of the node is proportional to the size of the degree. The thickness of the edges indicates the strength of the regulatory relationship expressed by the Pearson correlation coefficient between microRNA and gene.
